Reaction: (6Z,9Z,12Z)-hexadecatrienoate (C16:3) (MNXM1093122) [side 1] = (6Z,9Z,12Z)-hexadecatrienoate (C16:3) (MNXM1093122) [side 2]
Mass and charge balanced. Transport between compartments.
Compounds:
- (6Z,9Z,12Z)-hexadecatrienoate (C16:3) (MNXM1093122; biggM:hd6912ea)

The same reaction in each source database:
- BiGG: (6Z,9Z,12Z)-hexadecatrienoate (C16:3) [cytosol] = (6Z,9Z,12Z)-hexadecatrienoate (C16:3) [chloroplast]

Names: Fatty acid transport,C16:3(6Z,9Z,12Z) (Plastid to cytosol)

Source identifiers: BiGG FAC1636Z9Z12Zt_c
MetaNetX MNXR157239
